# Cdh8
Organism: Mus musculus
Protein name: Cadherin-8

Receptors in cell-cell communication lists:
Cdh11 (Cadherin-11): listed by ConnectomeDB2025; PMID 29742438
Cdh8 (Cadherin-8): listed by ConnectomeDB2025; PMID 29742438